A KEGG ortholog group

This ortholog is terminal oxidase subunit.
KEGG ortholog K16934
Symbol: doxC
